Ligand: ARN726
Type: synthetic organic

Targets:
1. N-Acylethanolamine acid amidase [NAAA] (inhibitor, irreversible inhibition, selective; pIC50 7.6; human; PMID 25874594)
2. N-Acylethanolamine acid amidase [Naaa] (inhibitor, irreversible inhibition; pIC50 7.2; rat; PMID 25874594)